diethyl maleate
Nilaparvata lugens, Comparative Toxicogenomics Database, MeSH C014476

Effects on cell and tissue processes:
- diethyl maleate results in increased response to insecticide, in Body Regions (PMID 32686884)
- [diethyl maleate results in increased response to insecticide] which results in increased susceptibility to Chlorpyrifos, in Body Regions (PMID 32686884)
